MNXR171935: reaction in the MetaNetX namespace

Reaction: 16-hydroxy-ilicicolin A epoxide (MNXM748311) = ascofuranol (MNXM748312)
Mass and charge balanced.

The same reaction in each source database:
- Rhea 63108: 16-hydroxy-ilicicolin A epoxide = ascofuranol
